Organism: Homo sapiens
Source: DisGeNet, disease

Members (22):
1. ABCA1, APOB, APOE, CES1, COL3A1, CTF1, CYP7A1, EDN1, HMGCR, ICAM1, LDLR, LEP, LPA, LPL, MYLK, NCF1, NOX1, NR4A3, PCSK9, PON1, SELE, VCAM1

Category: Hypercholesterolemia